MNXR193004: DNA-formamidopyrimidine glycosylase

Reaction: a purine base lesion in DNA (MNXM1136880) + H2O (WATER) = a 5'-phospho-[DNA] (MNXM14929) + a 3' phosphooligo-deoxyribonucleotide (MNXM162915) + a modified nucleobase (MNXM166798) + 4-oxo-2-pentenal (MNXM819006)
Not balanced or not checked.
EC numbers: 3.2.2.23 (DNA-formamidopyrimidine glycosylase)

The same reaction in each source database:
- MetaCyc RXN-21266: a purine base lesion in DNA + H2O => a [DNA]-nucleotide-3'-phosphate + a 5'-phospho-[DNA] + 4-oxo-2-pentenal + a modified nucleobase
